IGLC3: pathway-derived functional interactions
Reactome functional interaction network. Organism: Homo sapiens.

IGLC3 acts on [catalysis, same complex, shared input] VAV2, VAV3.
IGLC3 acts on [catalysis] C2, C4A, C4B, GAB2, GRAP2, ITK, LAT, LAT2, LCP2, PRKCQ, RAC1, SHC1, TEC.
IGLC3 acts on and is acted on by [activation, catalysis, same complex, shared input] C1QA, C1QB, C1QC.
IGLC3 acts on and is acted on by [catalysis, same complex, shared input] BLNK, BTK, CD247, CD3G, CD79A, CD79B, FCGR1A, FCGR2A, FCGR3A, GRB2, IGHD, IGHG1, IGHG2, IGHG3, IGHG4, IGHM, IGHV, IGHV1-2, IGHV1-46, IGHV1-69, IGHV2-5, IGHV2-70, IGHV3-11, IGHV3-13, IGHV3-23, IGHV3-30, IGHV3-33, IGHV3-48, IGHV3-53, IGHV3-7, IGHV3-9, IGHV4-34, IGHV4-39, IGHV4-59, IGHV7-81, IGLV1-40, IGLV1-44, IGLV1-47, IGLV1-51, IGLV2-11, IGLV2-14, IGLV2-23, IGLV2-8, IGLV3-1, IGLV3-19, IGLV3-21, IGLV3-25, IGLV3-27, IGLV6-57, IGLV7-43, NCK1, PLCG1, PLCG2, SH3KBP1, SOS1, V1-11, V1-13, V1-16, V1-20, V1-3, V1-5, V1-7, V1-9, V2-11, V2-15, V2-17, V2-19, V2-8, V3-2, V3-3, V3-4, V4-1, V4-2, V4-6, V5-1, V5-4, V5-6, VAV1.
IGLC3 acts on and is acted on by [catalysis, shared input] IGKC, IGKV1-12, IGKV1-16, IGKV1-17, IGKV1-33, IGKV1-39, IGKV1-5, IGKV1D-12, IGKV1D-16, IGKV2-29, IGKV2-30, IGKV2D-28, IGKV2D-30, IGKV2D-40, IGKV3-11, IGKV3-15, IGKV3-20, IGKV3D-20, IGKV4-1, IGKV5-2, IGLC1, IGLC2, IGLC6, IGLC7, IGLV.
IGLC3 inhibits (-) and is acted on by [catalysis, inhibition, same complex] LYN.
IGLC3 inhibits (-) and is acted on by [catalysis, inhibition] BLK, FYN.
IGLC3 is acted on by [activation] CRP.
IGLC3 is acted on by [catalysis, inhibition, same complex, shared input] SYK.
IGLC3 is acted on by [catalysis] FGR, HCK, SRC, YES1.
IGLC3 is functionally linked, without direction, to [same complex, same reaction, shared input] CD22, PTPN6.
IGLC3 is functionally linked, without direction, to [same complex, shared input] CRK, DOCK1, ELMO1, ELMO2, FCAMR, FCER1A, FCER1G, FCGR2B, MS4A2, PIK3CA, PIK3CB, PIK3R1, PIK3R2, SERPING1.
IGLC3 is functionally linked, without direction, to [same complex] AMBP, C1R, C1S, IGHA1, IGHA2, IGHE, JCHAIN.
IGLC3 is functionally linked, without direction, to [shared input] ACTR2, ACTR3, ARPC1A, ARPC1B, ARPC2, ARPC3, ARPC4, ARPC5, MYH2, MYO1C.